Reaction catalysed:
- UDP-glucose + polyprenyl phosphate = UDP + polyprenylphosphate-glucose

This is EC 2.4.1.78, phosphopolyprenol glucosyltransferase.
Class: Transferases (EC 2.-.-.-) > Glycosyltransferases (EC 2.4.-.-) > Hexosyltransferases (EC 2.4.1.-)
Comments:
- Ficaprenyl phosphate is the best substrate; other polyprenols can also act as substrates, more slowly.
